iEC55989_1330: Pentose Phosphate Pathway
Organism: Escherichia coli 55989
12 reactions and 12 genes.

- Alpha-D-Ribose 5-phosphate <=> D-Ribulose 5-phosphate in the cytosol. Ribose-5-phosphate isomerase (EC 5.3.1.6), encoded by rpiA.
- D-Ribulose 5-phosphate <=> D-Xylulose 5-phosphate in the cytosol. Ribulose 5-phosphate 3-epimerase (EC 5.1.3.1), encoded by rpe.
- Alpha-D-Ribose 5-phosphate + D-Xylulose 5-phosphate <=> Glyceraldehyde 3-phosphate + Sedoheptulose 7-phosphate in the cytosol. Transketolase (EC 2.2.1.1), encoded by tktB.
- Glyceraldehyde 3-phosphate + Sedoheptulose 7-phosphate <=> D-Erythrose 4-phosphate + D-Fructose 6-phosphate in the cytosol. Transaldolase (EC 2.2.1.2), encoded by talA or talB.
- Sedoheptulose 1,7-bisphosphate <=> Dihydroxyacetone phosphate + D-Erythrose 4-phosphate in the cytosol. Sedoheptulose 1,7-bisphosphate D-glyceraldehyde-3-phosphate-lyase (EC 4.1.2.13), encoded by fbaA.
- D-Erythrose 4-phosphate + D-Xylulose 5-phosphate <=> D-Fructose 6-phosphate + Glyceraldehyde 3-phosphate in the cytosol. Transketolase (EC 2.2.1.1), encoded by tktB.
- ATP + Sedoheptulose 7-phosphate => ADP + H+ + Sedoheptulose 1,7-bisphosphate in the cytosol. Phosphofructokinase (s7p) (EC 2.7.1.11), encoded by pfkA.
- D-Glucose 6-phosphate + NADP+ <=> 6-phospho-D-glucono-1,5-lactone + H+ + NADPH in the cytosol. Glucose 6-phosphate dehydrogenase (EC 1.1.1.363, 1.1.1.49), encoded by zwf.
- 6-phospho-D-glucono-1,5-lactone + H2O => 6-Phospho-D-gluconate + H+ in the cytosol. 6-phosphogluconolactonase (EC 3.1.1.31), encoded by pgl.
- 6-Phospho-D-gluconate => 2-Dehydro-3-deoxy-D-gluconate 6-phosphate + H2O in the cytosol. 6-phosphogluconate dehydratase (EC 4.2.1.12), encoded by edd.
- 2-Dehydro-3-deoxy-D-gluconate 6-phosphate => Glyceraldehyde 3-phosphate + Pyruvate in the cytosol. 2-dehydro-3-deoxy-phosphogluconate aldolase (EC 4.1.2.14, 4.1.2.55), encoded by eda.
- 6-Phospho-D-gluconate + NADP+ => CO2 + NADPH + D-Ribulose 5-phosphate in the cytosol. Phosphogluconate dehydrogenase (EC 1.1.1.44, 1.1.1.351), encoded by gnd.

Genes: rpe, rpiA, eda, edd, zwf, fbaA, gnd, pgl, pfkA, talA, talB, tktB